Enzyme: glutaminyl-peptide cyclotransferase
EC 2.3.2.5
Class: Transferases > Acyltransferases > Aminoacyltransferases
Systematic name: L-glutaminyl-peptide gamma-glutamyltransferase (cyclizing)
Also called: glutaminyl-tRNA cyclotransferase; glutaminyl cyclase; glutaminyl-transfer ribonucleate cyclotransferase

[Reaction]
  L-glutaminyl-peptide = 5-oxoprolyl-peptide + NH3

[Reactions in KEGG]
  L-Glutaminyl-peptide <=> 5-Oxoprolyl-peptide + Ammonia (R04058)

[Substrates]
  L-glutaminyl-peptide

[Products]
  5-oxoprolyl-peptide; NH3

[Comment]
  Involved in the formation of thyrotropin-releasing hormone and other biologically active peptides containing N-terminal pyroglutamyl residues. The enzyme from papaya also acts on glutaminyl-tRNA.

[Orthologs]
  glutaminyl-peptide cyclotransferase (QPCT, K00683): human QPCT, QPCTL; budding yeast YFR018C
  glutaminyl-peptide cyclotransferase (QCT, qpcT, K22757): Arabidopsis QC

[History]
  EC 2.3.2.5 created 1972, modified 1990

[References]
  Busby WH Jr et al. An enzyme(s) that converts glutaminyl-peptides into pyroglutamyl-peptides. Presence in pituitary, brain, adrenal medulla, and lymphocytes. J Biol Chem 262:8532-6 (1987) PMID:3597387
  Fischer WH and Spiess J. Identification of a mammalian glutaminyl cyclase converting glutaminyl into pyroglutamyl peptides. Proc Natl Acad Sci U S A 84:3628-32 (1987) PMID:3473473
  Messer M and Ottesen M. Isolation and properties of glutamine cyclotransferase of dried papaya latex. C R Trav Lab Carlsberg 35:1-24 (1965) PMID:5846578
